MNXR207254: reaction in the MetaNetX namespace

Reaction: hydrogencarbonate [side 1] + S-Glutathionyl-Ethacrynic-Acid [side 1] + prostaglandin E2 [side 2] = hydrogencarbonate [side 2] + S-Glutathionyl-Ethacrynic-Acid [side 2] + prostaglandin E2 [side 1]
Mass and charge balanced. Transport between compartments.
Compounds:
- hydrogencarbonate (MNXM1094693; chebi:17544), CHO3, charge -1, SMILES [H]OC(=O)[O-]
- S-Glutathionyl-Ethacrynic-Acid (MNXM1372797; vmhM:HC02201), C23H25Cl2N3O9S, charge -1, SMILES C=C(CC)C(=O)C1=C(Cl)C(Cl)=C(OCC(=O)SC[C@H](N=C([O-])CCC(N)C([O])=O)C(O)=NCC(=O)O)C=C1
- prostaglandin E2 (MNXM661; chebi:606564), C20H31O5, charge -1, SMILES CCCCC[C@H](O)/C=C/[C@H]1[C@H](O)CC(=O)[C@@H]1C/C=C\CCCC(=O)[O-]

The same reaction in each source database:
- VMH r2217: Bicarbonate [cytosol] + prostaglandin E2(1-) [extracellular] + S-Glutathionyl-Ethacrynic-Acid [cytosol] => Bicarbonate [extracellular] + prostaglandin E2(1-) [cytosol] + S-Glutathionyl-Ethacrynic-Acid [extracellular]
